VARS: innate immunity interactions
Curated in InnateDB. Organism: Homo sapiens.

EEB physically associates with VARS (physical association). anti bait coimmunoprecipitation, epithelial cell, prostate gland, PMID 24457600